Relations of Homo sapiens LINC01213 in Comparative Toxicogenomics Database, through Pathway Commons

LINC01213 is affected by cosmetic [PMID 33325755]; flame retardant [PMID 33325755]; perfluorooctanoic acid [PMID 33325755]; phytoestrogen [PMID 33325755]; plasticiser [PMID 33325755]; propofol [PMID 35238236].